MNXR156388: Exit of 3-keto-5,6,-dihydroxy-pravastatin into hepatic vein

Reaction: 3-keto-5,6,-dihydroxy-pravastatin [side 1] = 3-keto-5,6,-dihydroxy-pravastatin [side 2]
Mass and charge balanced. Transport between compartments.
Compounds:
- 3-keto-5,6,-dihydroxy-pravastatin (MNXM1091979; biggM:56dhpvs)

The same reaction in each source database:
- BiGG 56DHPVSitr: 3-keto-5,6,-dihydroxy-pravastatin [cytosol] = 3-keto-5,6,-dihydroxy-pravastatin [endoplasmic reticulum]
- BiGG 56DHPVStev (Exit of 3-keto-5,6,-dihydroxy-pravastatin into hepatic vein): 3-keto-5,6,-dihydroxy-pravastatin [extracellular] = 3-keto-5,6,-dihydroxy-pravastatin [cytosol]
- BiGG EX_56dhpvs_e (Exchange reaction of 3-keto-5,6,-dihydroxy-pravastatin in hepatic vein): 3-keto-5,6,-dihydroxy-pravastatin [model boundary] = 3-keto-5,6,-dihydroxy-pravastatin [extracellular]
